Schematic presentation of the interaction between estrogen receptor (ER) and the PI3K/AKT/mTOR pathway
Therapeutic Prospects of Abemaciclib for Patients with Endometrial Cancer. Ahmad Awada, et al. Curr Oncol. 2024 Sep;31(9). PMC11431580, F2

Schematic presentation of the interaction between estrogen receptor (ER) and the PI3K/AKT/mTOR pathway. They converge on activating CDK4/6, leading to phosphorylation of Rb and releasing E2F, which, in turn, allows the progression of the cell cycle from the G1 to the S phase. Multiple therapeutic agents can be used to block the steps of such pathways [17,18]

Possible Homo sapiens genes, matched automatically to the figure's text: PLK3, CDK1, CDK2, CDK6, CDK4, MTOR
